Pathway figure: Circadian regulation of hepatic gluconeogenesis illustrates an example of bi-directional regulation between clock genes and metabolism
Paper: At the Interface of Lifestyle, Behavior, and Circadian Rhythms: Metabolic Implications. Seul-A Bae, et al. Front Nutr. 2019;6:132. PMC6722208, F1
Candidate Homo sapiens genes, from OCR of the figure and alias matching: NAMPT, SIRT1, CLOCK, BMAL1, FOXO1, PCK1

Caption: The circadian regulation of hepatic gluconeogenesis illustrates an example of bi-directional regulation between clock genes and metabolism. The HPA axis is entrained to the light/dark cycle, and NAD+ availability is entrained to feeding rhythms. NAMPT facilitates NAD+ salvage pathway. NAD+ co-activates SIRT1, which then activates PGC-1α. PGC-1α activated FOXO1 is necessary for transcription of Pck1 and G6pc genes, along with the cortisol-receptor complex. Cortisol bound to its receptor entrains the clock genes to the light/dark cycle. In summary, the transcription of gluconeogenic genes (Pck1/G6pc) is regulated by cortisol-receptor complex, clocks, and FOXO1.
